YCR043C (SGD:S000000639)
Organism: Saccharomyces cerevisiae S288C
Type: Gene Ontology causal activity model

Annotated activities:
- YCR043C has no recorded molecular function [no data found: GO_REF:0000015]
- YCR043C has no recorded biological process [no data found: GO_REF:0000015]
Other statements:
- YCR043C (located in Golgi apparatus) [high throughput direct assay: PMID 14562095]
- YCR043C (located in cytosol) [high throughput direct assay: PMID 26928762]
- YCR043C (located in mating projection tip) [high throughput direct assay: PMID 19053807]